Class: ligand-gated ion channel

Members:
5-HT3AB, subunit 5-HT3A|5-HT3B
5-HT3A, subunit 5-HT3A
5-HT3A: HTR3A (5-hydroxytryptamine receptor 3A)
5-HT3B: HTR3B (5-hydroxytryptamine receptor 3B)
5-HT3C: HTR3C (5-hydroxytryptamine receptor 3C)
5-HT3D: HTR3D (5-hydroxytryptamine receptor 3D)
5-HT3E: HTR3E (5-hydroxytryptamine receptor 3E)

Target family: 5-HT3 receptors